MetaCyc pathway: superpathway of acrylonitrile degradation

3 reactions in ModelSEED biochemistry, ordered through shared intermediates.

1. rxn03680 | acrylamide hydro-lyase | Acrylamide => H2O + Vinyl cyanide | EC 4.2.1.84
2. rxn03659 | Acrylonitrile aminohydrolase | 2 H2O + Vinyl cyanide => NH3 + Acrylate | EC 3.5.5.7
3. rxn03839 | R05551 | H2O + Acrylamide => NH3 + Acrylate | EC 3.5.1.4; dG'0 -2.0 +/- 0.6 kcal/mol (eQuilibrator)

Classes: Degradation/Utilization/Assimilation-Other; Degradation/Utilization/Assimilation

Contains: acrylonitrile degradation I; acrylonitrile degradation II